Kadsurenone
KEGG compound C10638

Properties
  Formula: C21H24O5
  Exact mass: 356.1624
  Mol weight: 356.41

Classification
  Phytochemical compounds > Phenylpropanoids > Lignans > Neolignans

Cross-references
  CAS: 95851-37-9
  PubChem: 12821
  ChEBI: 6097
  KNApSAcK: C00000719
  J-GLOBAL: J39.403C
